Emerging coloprotective effect of sildenafil against ulcerative colitis in rats via exerting counterbalance between NFKB signaling and Nrf-2/HO-1 pathway
The emerging coloprotective effect of sildenafil against ulcerative colitis in rats via exerting counterbalance between NF-κB signaling and Nrf-2/HO-1 pathway. Ghada S. El-Tanbouly, et al. Inflammopharmacology. 2022;30(4):1351-1362. PMC9293796, F1

Schematic presentation of the experimental design
